Biological parts utilised for combinatorial construction of a lycopene biosynthetic pathway
Utilising datasheets for the informed automated design and build of a synthetic metabolic pathway. Kealan Exley, et al. J Biol Eng. 2019;13:8. PMC6339355, F2

The biological parts utilised for combinatorial construction of a lycopene biosynthetic pathway. a The carotenoid lycopene is produced in E. coli through a heterologous biosynthetic pathway composed of three enzymes (CrtE. CrtB and CrtI). The heterologous proteins use FPP, which is a product of MEP pathway, as a precursor. b A complete combinatorial library totalling 810 pathway configurations can be designed by varying the promoter and RBS parts and by varying the order of pathway genes and RBS parts. Through the application of statistical modelling by DoE software, the designed library was reduced to 88 representative constructs, A table displaying part information of each construct is displayed in the supplementary information ( Additional file : Table S1). The pathway library was assembled and expressed in E. coli DH5α to test lycopene titres. The relative effects of the different design factors had on the titres level of lycopene were modelled using JMP. The model identified biological parts which effected titre levels, this can help aid future designing of the lycopene biosynthetic pathway.
